Cardio and nephrotoxicity pathway of etoricoxib
Etoricoxib and its hidden risks: a case-based review of dermatological, hematological, and cardiovascular complications. Mohamamd Anas Ansari, et al. EXCLI J. 2025;24(NA). PMC12598108, F4
